Pathway figure: Effect of AB on CypD-involved mPTP formation
Paper: Mitochondrial Perturbation in Alzheimer’s Disease and Diabetes. Firoz Akhter, et al. Prog Mol Biol Transl Sci. ;146:341-361. PMC5896572, Fig. 1
Candidate Homo sapiens genes, from OCR of the figure and alias matching: PPIAL4C, MAPK12, PPIB, MAPK13, PPWD1, PPIL2, PPIL6, MAPK11, PPIL3, PPIAL4G, PPIA, PPIL1, PPIL4, MAPK9, PPIF, MAPK14, MAPK10, PPIAL4A, PPIC, PPID, MAPK3, CWC27, PPIE, PPIH, MAPK1, MAPK8

Caption: Effect of Aβ on CypD-involved mPTP formation. Aβ-cyclophilin D interaction mediates impairments in axonal mitochondrial transport due to an increase in the opening of CypD-mediated mitochondrial permeability transition pore (mPTP). This leads to the disruption of Ca2+ balance and increases the production/accumulation of reactive oxygen species (ROS). Elevation of Ca2+ and oxidative stress activates the downstream p38 MAP kinase signaling pathway, thus contributing to mitochondrial dysfunction.
